Automatic matches of the figure's words to Homo sapiens gene names (unchecked): PRKAR1A, PRKAR2B, PRKACA, PRKAR1B, PRKAR2A, PRKACG, LHB, PRKACB, CGA, CDC25B

Caption: Regulation of prophase arrest and resumption of meiosis. (A) Regulation of prophase arrest. During the arrested state, a signaling pathway that is established in response to the interactions of the oocyte with its neighboring granulosa cells leads to the accumulation of cAMP in the oocyte. cAMP causes the phosphorylation of protein kinase A (PKA). Similarly to Chk1 and Chk2 during the G2 DNA damage checkpoint, PKA in prophase-arrested oocytes phosphorylates and activates Wee1 kinase and specifically the Wee1 isoform Wee1B. Furthermore, PKA phosphorylates and inhibits Cdc25B phosphatase. As a result, Cyclin B-CDK1 remains inactive and the oocyte arrested in meiotic prophase. (B) Resumption of meiosis. During the estrus cycle, the surge of the luteinizing hormone (LH) drives a signaling cascade that results in the decline of cAMP levels in the oocyte. This leads to PKA inactivation, ending the PKA-dependent phosphorylation of Wee1B and Cdc25B. Just as in M-phase entry in somatic cells, Wee1B becomes inactive and Cdc25B is activated in order to remove the inhibitory phosphates from CDK1. In response to Cyclin B-CDK1 activation, the oocyte enters the first meiotic M-phase. activating phosphate. inhibiting phosphate.
Paper: The DNA damage response in mammalian oocytes. John Carroll, et al. Front Genet. 2013;4:117. PMC3690358, F3
Pathway figure: Regulation of prophase arrest and resumption of meiosis
